Olfr157 (MGI:MGI:1352684)
Organism: Mus musculus
Type: Gene Ontology causal activity model

Annotated activities:
- Or13c7c acts causally upstream of or within G protein-coupled receptor signaling pathway [sequence alignment: PMID 14611657]
- Or13c7c acts causally upstream of or within sensory perception of smell [sequence alignment: PMID 14611657]
- Or13c7c has olfactory receptor activity [sequence alignment: PMID 14611657]
Other statements:
- Or13c7c (located in membrane) [sequence alignment: PMID 14611657]
- Or13c7c (located in plasma membrane) [sequence similarity: PMID 10452948]